(5S)-5-hydroxycyclohex-1-ene-1-carbonyl-CoA (cpd38588) in ModelSEED biochemistry

formula C28H40N7O18P3S, charge -4; SMILES CC(C)(COP(=O)([O-])OP(=O)([O-])OC[C@H]1O[C@@H](n2cnc3c(N)ncnc32)[C@H](O)[C@@H]1OP(=O)([O-])[O-])[C@@H](O)C(=O)NCCC(=O)NCCSC(=O)C1=CCC[C@H](O)C1; InChIKey KKBUHPBECHCCGG-IPWBBTITSA-J

MetaCyc CPD-22107; ChEBI 144830

Formed in:
- NADP + (3S)-3-hydroxycyclohexane-1-carbonyl-CoA <=> NADPH + H+ + (5S)-5-hydroxycyclohex-1-ene-1-carbonyl-CoA (rxn55085)
Consumed in:
- Acceptor + (5S)-5-hydroxycyclohex-1-ene-1-carbonyl-CoA <=> Donor-H2 + (5R)-5-hydroxycyclohexa-1,3-diene-1-carbonyl-CoA (rxn57532)